Triacylglycerol Synthesis in Cricetulus griseus
Subsystem of iCHOv1_DG44, a genome-scale metabolic model of Cricetulus griseus. It holds 9 reactions and 24 genes.
The model file names no subsystems; reactions are grouped by the subsystem or pathway that their identifiers have in BiGG, VMH, KEGG or MetaCyc, so a group may be only a fragment of its pathway.

- Rtotalcoa c + Glycerol 3-phosphate → Lysophosphatidic acid + CoA in the cytosol. Glycerol-3-phosphate acyltransferase, encoded by Gpat3.
- Rtotal2coa c + Lysophosphatidic acid → CoA + Phosphatidate(2-) in the cytosol. 1-acylglycerol-3-phosphate O-acyltransferase 1, encoded by Agpat1 or Gpat4 or Agpat4 or Agpat5 or Agpat3.
- H2O + Phosphatidate(2-) → Diglyceride + Phosphate in the cytosol. Phosphatidic acid phosphatase, encoded by Plpp3 or Plpp1 or Plpp2.
- Rtotal3coa c + Diglyceride → CoA + Triglyceride in the cytosol. Diacylglycerol acyltransferase, encoded by Dgat2 or Dgat1.
- H2O + Triglyceride → R total 3 position + Diglyceride + H+ in the cytosol. Lipase, encoded by Lpl or Pnpla3 or Pnpla2.
- Diglyceride + H2O → Rtotal c + H+ + Monoacylglycerol 2 in the cytosol. Lipase, encoded by Lpl or Pnpla3 or Pnpla2.
- H2O + Monoacylglycerol 2 → R total 2 position + Glycerol + H+ in the cytosol. Lipase, encoded by Mgll or Abhd12 or Abhd6.
- Rtotalcoa c + Monoacylglycerol 2 → CoA + Diglyceride in the cytosol. Monoacylglycerol acyltransferase, no gene assigned.
- H2O + Triglyceride → R total 3 position + Diglyceride + H+ in the extracellular space. Lipase, encoded by Lipf or LOC100750935 or LOC100750935 or Lipg or LOC100761083 or Lipc or LOC100758718 or LOC100762115.